MNXR169951: reaction in the MetaNetX namespace

Reaction: (3S)-hydroxy-3-methylglutaryl-[ACP] + holo-[ACP] = acetyl-[ACP] + 3-oxobutanoyl-[ACP] + H2O
Not balanced or not checked.
Compounds:
- (3S)-hydroxy-3-methylglutaryl-[ACP] (MNXM1090641; rheaG:13408)
- holo-[ACP] (MNXM1091285; rheaG:9685)
- acetyl-[ACP] (MNXM1091235; rheaG:9621)
- 3-oxobutanoyl-[ACP] (MNXM1091236; rheaG:9625)
- H2O (WATER; mnx:WATER), H2O, charge 0, SMILES [H]O[H]

The same reaction in each source database:
- Rhea 52936: 3-oxobutanoyl-[ACP] + acetyl-[ACP] + H2O = (3S)-hydroxy-3-methylglutaryl-[ACP] + holo-[ACP] + H(+)
